ADP-L-glycero-beta-D-manno-heptose biosynthesis in Burkholderia mallei (strain ATCC 23344)

Class: Nucleotide-sugar biosynthesis

Sub-pathway: ADP-L-glycero-beta-D-manno-heptose from D-glycero-beta-D-manno-heptose 7-phosphate
Step 4 of 4: ADP-L-glycero-D-manno-heptose-6-epimerase, gene hldD (BMA0421), UniProt Q62M34, EC 5.1.3.20
  ADP-D-glycero-beta-D-manno-heptose = ADP-L-glycero-beta-D-manno-heptose [RHEA:17577]
  Cofactors: NADP(+)
  Evidence for the pathway: by sequence model
